Novak2004-A Model for Restriction Point Control of the Mammalian Cell Cycle (BioModels MODEL2006080001)

  Inhibition of protein synthesis by cycloheximide blocks subsequent division of a mammalian cell, but only if the cell is exposed to the drug before the "restriction point" (i.e. within the first several hours after birth). If exposed to cycloheximide after the restriction point, a cell proceeds with DNA synthesis, mitosis and cell division and halts in the next cell cycle. If cycloheximide is later removed from the culture medium, treated cells will return to the division cycle, showing a complex pattern of division times post-treatment, as first measured by Zetterberg and colleagues. We simulate these physiological responses of mammalian cells to transient inhibition of growth, using a set of nonlinear differential equations based on a realistic model of the molecular events underlying progression through the cell cycle. The model relies on our earlier work on the regulation of cyclin-dependent protein kinases during the cell division cycle of yeast. The yeast model is supplemented with equations describing the effects of retinoblastoma protein on cell growth and the synthesis of cyclins A and E, and with a primitive representation of the signaling pathway that controls synthesis of cyclin D.  
Publication: A model for restriction point control of the mammalian cell cycle. | Bela Novak, Tyson JJ | Journal of theoretical biology , 10/ 2004 , Volume 230 , Issue 4 , pages: 563-579 , PubMed ID: 15363676 | Molecular Network Dynamics Research Group of Hungarian Academy of Sciences and Budapest University of Technology and Economics, Gellert ter 4, 1521 Budapest, Hungary. | Inhibition of protein synthesis by cycloheximide blocks subsequent division of a mammalian cell, but only if the cell is exposed to the drug before the "restriction point" (i.e. within the first several hours after birth). If exposed to cycloheximide after the restriction point, a cell proceeds with DNA synthesis, mitosis and cell division and halts in the next cell cycle. If cycloheximide is later removed from the culture medium, treated cells will return to the division cycle, showing a complex pattern of division times post-treatment, as first measured by Zetterberg and colleagues. We simulate these physiological responses of mammalian cells to transient inhibition of growth, using a set of nonlinear differential equations based on a realistic model of the molecular events underlying progression through the cell cycle. The model relies on our earlier work on the regulation of cyclin-dependent protein kinases during the cell division cycle of yeast. The yeast model is supplemented with equations describing the effects of retinoblastoma protein on cell growth and the synthesis of cyclins A and E, and with a primitive representation of the signaling pathway that controls synthesis of cyclin D.

Format: SBML (L2V4)

Annotations: isDescribedBy (1 statement); PubMed 15363676; hasProperty (4 statements); Mathematical Modelling Ontology Ordinary differential equation model; Gene Ontology cell cycle; NCIt Cyclin-Dependent Kinase; Gene Ontology response to growth factor; hasTaxon (1 statement); BioAssay Ontology 0000362